type1 ig like cytokine
Organism: Homo sapiens
Source: Almen2009, functional category of intercellular communication
Parent category: receptor

Members (36):
- CNTFR, CRLF1, CSF2RB, CSF3R, EPOR, GHR, IL11RA, IL12RB2, IL13RA1, IL13RA2, IL15RA, IL18R1, IL18RAP, IL1R1, IL1R2, IL1RAP, IL1RAPL1, IL1RAPL2, IL1RL1, IL23R, IL2RA, IL2RG, IL31RA, IL3RA, IL4R, IL5RA, IL6R, IL6ST, IL7R, IL9R, LEPR, LIFR, MPL, OSMR, PRLR, SIGIRR